interruption, Ovulation leads to Increased, circulating estrogen levels
Key event relationship 1118, AOP-Wiki
Upstream event: interruption, Ovulation
Downstream event: Increased, circulating estrogen levels

Part of:
- GnRH pulse disruption leading to pituitary adenomas and carcinomas in the SD rat. (AOP 169)